EC 2.5.1.142: nerylneryl diphosphate synthase

Reaction catalysed:
- 3 isopentenyl diphosphate + dimethylallyl diphosphate = nerylneryl diphosphate + 3 diphosphate
Other names: CPT2
Comments:
- Isolated from the plant Solanum lycopersicum (tomato).
Class: Transferases (EC 2.-.-.-) > Transferring alkyl or aryl groups, other than methyl groups (EC 2.5.-.-) > Transferring alkyl or aryl groups, other than methyl groups (EC 2.5.1.-)
Rhea reactions: 3 isopentenyl diphosphate + dimethylallyl diphosphate = nerylneryl diphosphate + 3 diphosphate (RHEA:55520)
Cofactors recorded on its proteins: Mg(2+) (1)

Swiss-Prot proteins (1 in 1 organisms):
- Solanum lycopersicum (Tomato) (Lycopersicon esculentum): CPT2 (K7WQ45)
